Organism: Mesocricetus auratus (Golden hamster)

Member: N-acetyl-D-glucosamine kinase, gene NAGK, UniProt P86200, EC 2.7.1.59, 2.7.1.-, 2.7.1.60
  N-acetyl-D-glucosamine + ATP => N-acetyl-D-glucosamine 6-phosphate + ADP + H(+) [RHEA:17417]
  aldehydo-N-acetyl-D-mannosamine + ATP => aldehydo-N-acetyl-D-mannosamine 6-phosphate + ADP + H(+) [RHEA:25253]
  N-acetyl-D-muramoyl-L-alanyl-D-isoglutamine + ATP => 6-O-phospho-N-acetyl-D-muramoyl-L-alanyl-D-isoglutamine + ADP + H(+) [RHEA:75935]
  Evidence for the pathway: by similarity

Pathway: N-acetylneuraminate degradation (amino-sugar metabolism) in Mesocricetus auratus (Golden hamster).
